MNXR204675: reaction in the MetaNetX namespace

Reaction: NADH (MNXM10) + trans-Hex-2-enoyl-[acyl-carrier protein] (MNXM1564107) = Hexanoyl-ACP (n-C6:0ACP) (MNXM1564012) + NAD(+) (MNXM8)
Not balanced or not checked.
Compounds:
- NADH (MNXM10; chebi:57945), C21H27N7O14P2, charge -2, SMILES NC(=O)C1=CN([C@@H]2O[C@H](COP(=O)([O-])OP(=O)([O-])OC[C@H]3O[C@@H](N4C=NC5=C4N=CN=C5N)[C@H](O)[C@@H]3O)[C@@H](O)[C@H]2O)C=CC1
- trans-Hex-2-enoyl-[acyl-carrier protein] (MNXM1564107; vmhM:thex2eACP), C17H29N2O8PS*, charge -1, SMILES [*]OP(=O)([O-])OCC(C)(C)C(O)C(=O)NCCC(=O)NCCSC(=O)/C=C/CCC
- Hexanoyl-ACP (n-C6:0ACP) (MNXM1564012; vmhM:hexACP), C17H31N2O8PS*, charge -1, SMILES [*]OP(=O)([O-])OCC(C)(C)C(O)C(=O)NCCC(=O)NCCSC(=O)CCCCC
- NAD(+) (MNXM8; chebi:57540), C21H26N7O14P2, charge -1, SMILES NC(=O)C1=CC=C[N+]([C@@H]2O[C@H](COP(=O)([O-])OP(=O)([O-])OC[C@H]3O[C@@H](N4C=NC5=C4N=CN=C5N)[C@H](O)[C@@H]3O)[C@@H](O)[C@H]2O)=C1

The same reaction in each source database:
- VMH EAR60x: h + Nicotinamide adenine dinucleotide - reduced + trans-Hex-2-enoyl-[acyl-carrier protein] => Nicotinamide adenine dinucleotide + Hexanoyl-ACP (n-C6:0ACP)
